MNXR170691: methylphosphotriester-DNA--[protein]-cysteine S-methyltransferase

Reaction: L-cysteinyl-[protein] + (2'-deoxyribonucleoside 5'-methylphosphotriester)-DNA = S-methyl-L-cysteinyl-[protein] + 2'-deoxyribonucleotide-DNA
Not balanced or not checked.
Compounds:
- L-cysteinyl-[protein] (MNXM1089926; rheaG:10131)
- (2'-deoxyribonucleoside 5'-methylphosphotriester)-DNA (MNXM1090904; rheaG:14463)
- S-methyl-L-cysteinyl-[protein] (MNXM1089927; rheaG:10132)
- 2'-deoxyribonucleotide-DNA (MNXM1090903; rheaG:14462)
EC numbers: 2.1.1.n11 (methylphosphotriester-DNA--[protein]-cysteine S-methyltransferase)

The same reaction in each source database:
- Rhea 56324: (2'-deoxyribonucleoside 5'-methylphosphotriester)-DNA + L-cysteinyl-[protein] = 2'-deoxyribonucleotide-DNA + S-methyl-L-cysteinyl-[protein] + H(+)
